TP63: innate immunity interactions
Curated in InnateDB. Organism: Homo sapiens.

- JAG1 interacts with TP63 (physical association; JAG1 dna). unspecified method, PMID 11641404; chromatin immunoprecipitation assay, keratinocyte, breast, PMID 21072181
- NIPSNAP3A interacts with TP63 (physical association). coimmunoprecipitation, epithelial cell, embryonic kidney cell line, PMID 21988832; affinity chromatography technology, PMID 21988832
- SOX2 interacts with TP63 (physical association; SOX2 dna). chromatin immunoprecipitation assay, keratinocyte, breast, PMID 21072181
- TMBIM6 interacts with TP63 (physical association; TMBIM6 dna). chromatin immunoprecipitation assay, keratinocyte, breast, PMID 21072181
- TOP2A interacts with TP63 (physical association; TOP2A dna). chromatin immunoprecipitation assay, keratinocyte, breast, PMID 21072181
- TP63 interacts with BCL3 (physical association; BCL3 dna). chromatin immunoprecipitation assay, squamous epithelial cell, head and neck squamous cell carcinoma cell line, PMID 27132513
- TP63 interacts with BTRC (physical association). anti tag coimmunoprecipitation, kidney cell line, PMID 17965458; pull down, PMID 17965458; coimmunoprecipitation, keratinocyte cell line, PMID 17965458; affinity chromatography technology, PMID 17965458
- TP63 interacts with CDKN1A (physical association; CDKN1A dna). chromatin immunoprecipitation assays, epithelial cell of lung, non-small cell lung cancer cell, PMID 17965458; unspecified method, PMID 9679054; unspecified method, PMID 12640112; chromatin immunoprecipitation assay, keratinocyte, skin, PMID 20424327; chromatin immunoprecipitation assay, squamous epithelial cell, head and neck squamous cell carcinoma cell line, PMID 27132513
- TP63 interacts with CEBPA (physical association; CEBPA dna). chromatin immunoprecipitation assay, squamous epithelial cell, head and neck squamous cell carcinoma cell line, PMID 27132513
- TP63 interacts with COL17A1 (physical association; COL17A1 dna). chromatin immunoprecipitation assay, keratinocyte, skin, PMID 20424327
- TP63 interacts with FOSL1 (physical association; FOSL1 dna). chromatin immunoprecipitation assay, squamous epithelial cell, head and neck squamous cell carcinoma cell line, PMID 27132513
- TP63 interacts with GADD45A (physical association; GADD45A dna). chromatin immunoprecipitation assay, squamous epithelial cell, head and neck squamous cell carcinoma cell line, PMID 27132513
- TP63 interacts with HBEGF (physical association; HBEGF dna). chromatin immunoprecipitation assay, squamous epithelial cell, head and neck squamous cell carcinoma cell line, PMID 27132513
- TP63 interacts with IRF6 (transcriptional regulation; IRF6 dna). chromatin immunoprecipitation assay, keratinocyte, skin, PMID 20424327
- TP63 interacts with MIR203 (transcriptional regulation; MIR203 rna, TP63 rna). enzymatic study, epithelial cell, embryonic kidney cell line, PMID 22917968
- TP63 interacts with SERPINE1 (physical association; SERPINE1 dna). chromatin immunoprecipitation assay, squamous epithelial cell, head and neck squamous cell carcinoma cell line, PMID 27132513
- TP63 interacts with TNFSF10 (physical association; TNFSF10 dna). chromatin immunoprecipitation assay, squamous epithelial cell, head and neck squamous cell carcinoma cell line, PMID 27132513